A human disease entry

[Genes]
GRIA4 (glutamate ionotropic receptor AMPA type subunit 4)

[Pathways]
Glutamatergic synapse (hsa04724)
Neuroactive ligand signaling (hsa04082)

[Networks]
Neuroactive ligand signaling (nt06544)

The disease described above: Neurodevelopmental disorder with or without seizures and gait abnormalities
KEGG disease H02888
Category: Congenital malformation

Neurodevelopmental disorder with or without seizures and gait abnormalities (NEDSGA) is an autosomal dominant disorder characterized by intellectual disability, problems of social behavior, and other variable features. Mutations in GRIA4, encoding AMPA receptor GluR4 subunit, have been reported to cause this disorder.

[Parent group]
Neurodevelopmental disorder with glutamatergic synapse dysfunction

[Classification]
Human diseases in ICD-11 classification > 20 Developmental anomalies > LD90  Conditions with disorders of intellectual development as a relevant clinical feature
Pathway-based classification of diseases > Cellular process > nt06544  Neuroactive ligand signaling

[Cross-references]
ICD-11: LD90.Y
OMIM: 617864

[References]
Martin S et al. De Novo Variants in GRIA4 Lead to Intellectual Disability with or without Seizures and Gait Abnormalities. Am J Hum Genet 101:1013-1020 (2017) doi:10.1016/j.ajhg.2017.11.004
